Organism: Candida maltosa (Yeast)

Member: Bifunctional protein GAL10, gene GAL10, UniProt P56600, EC 5.1.3.2, 5.1.3.3
  UDP-alpha-D-glucose = UDP-alpha-D-galactose [RHEA:22168]
  alpha-D-glucose = beta-D-glucose [RHEA:10264]
  Cofactors: NAD(+)

Pathway: hexose metabolism (carbohydrate metabolism) in Candida maltosa (Yeast).
